Pathway figure: Regulatory crosstalk and interference between the xenobiotic and hypoxia sensing pathways at the AhR-ARNT-HIF1A signaling node
Paper: Regulatory crosstalk and interference between the xenobiotic and hypoxia sensing pathways at the AhR-ARNT-HIF1α signaling node. Sabine U. Vorrink, et al. Chem Biol Interact. ;0:82-88. PMC4091760, F2
Automatic matches of the figure's words to Homo sapiens gene names (unchecked): AHR, ARNT, TBP

Caption: In its quiescent state, the AhR is bound to various repressive factors in the cytoplasm. Ligand (L) binding to the AhR activates the AhR and induces a conformational change which exposes a nuclear localization signal. After nuclear translocation, the AhR dimerizes with ARNT. The AhR: ARNT transcription factor complex binds to XRE sequences in target gene promoters. Interaction with multiple transcriptional coactivators is necessary to induce transcription. GTF: general transcription factors; hsp90: heat shock protein 90; PolII: RNA polymerase II; p23: prostaglandin E synthase 3/ hsp90 co-chaperone; TBP: TATA-box-binding protein; XAP2: AH receptor-interacting protein/ hepatitis B virus X-associated protein 2; XRE: xenobiotic response element.
